4-amino-4-deoxy-L-arabinose (cpd22105) in ModelSEED biochemistry

formula C5H12NO4, charge 1, mass 149.0; SMILES [NH3+][C@H]1CO[C@H](O)[C@H](O)[C@H]1O; InChIKey OEVMNXDFKAZCIM-KLVWXMOXSA-O

Synonyms: L-Ara4N

MetaCyc 4-AMINO-4-DEOXY-L-ARABINOSE

Formed in:
- 4-amino-4-deoxy-L-arabinose [outside] <=> 4-amino-4-deoxy-L-arabinose [inside] (rxn29370)
- H+ [outside] + 4-amino-4-deoxy-L-arabinose [outside] <=> H+ [inside] + 4-amino-4-deoxy-L-arabinose [inside] (rxn29536)
- H2O [inside] + ATP [inside] + 4-amino-4-deoxy-L-arabinose [outside] => ADP [inside] + Phosphate [inside] + H+ [inside] + 4-amino-4-deoxy-L-arabinose [inside] (rxn29740)